Automatic matches of the figure's words to Homo sapiens gene names (unchecked): CCV, SP1, ATOX1

Caption: Main regulation modes of copper transporters in human cells. The high-affinity copper transporter hCTR1 is located at the PM, where it facilitates copper entry into the cell. It is currently unknown whether hCTR1 is functional in the intracellular compartments. The cycling between two compartments may be constitutive and involves the clathrin-dependent pathway (CCV, clathrin-coated vesicles). Copper binding to “sensor” sites favors the redistribution of hCTR1 toward intracellular vesicles, whereas copper depletion facilitates the delivery of hCTR1 to the PM. Copper-transporting ATPases 7A and 7B are located in the TGN under basal conditions where they have basal level of phosphorylation (indicated by a star). In response to copper elevation and hormonal signaling, the Cu-ATPases become hyperphosphorylated and traffic to vesicles, where they sequester excess copper. The return to the TGN is linked to the decrease in copper levels and return to a basal level of phosphorylation. Changes in glutathione (GSH) levels and/or alterations of the cellular redox balance GSH:GSSG influence the levels and activity of copper transporters.
Paper: Regulation of Copper Transporters in Human Cells. Nesrin M. Hasan, et al. Curr Top Membr. 2012;69:137-161. PMC6365104, F1
Pathway figure: Main regulation modes of copper transporters in human cells
